MNXR187544: reaction in the MetaNetX namespace

Reaction: 2-(2,4-dihydroxy-6-oxidobenzoyl)-5-hydroxy-3-methylbenzenolate + ACP = a 1-(2,4-dihydroxy-6-methylphenyl)octane-1,3,5,7-tetrone-[acp]
Not balanced or not checked.
Compounds:
- 2-(2,4-dihydroxy-6-oxidobenzoyl)-5-hydroxy-3-methylbenzenolate (MNXM147368; chebi:193062), C14H10O6, charge -2, SMILES CC1=C(C(=O)C2=C(O)C=C(O)C=C2[O-])C([O-])=CC(O)=C1
- ACP (MNXM740696; seedM:cpd11493)
- a 1-(2,4-dihydroxy-6-methylphenyl)octane-1,3,5,7-tetrone-[acp] (MNXM147664; metacycM:CPD-17794), C28H37N3O14PS*2, charge -1, SMILES [*]N[C@@H](COP(=O)([O-])OCC(C)(C)[C@@H](O)C(=O)NCCC(=O)NCCSC(=O)CC(=O)CC(=O)CC(=O)C1=C(C)C=C(O)C=C1O)C([*])=O

The same reaction in each source database:
- ModelSEED rxn47616: CPD-17794 = ACP + 2-(2,4-dihydroxy-6-methylbenzoyl)benzene-1,3,5-triol
